OptFlux repository model iAP358: Others
Organism: an organism that the file does not name
15 reactions.

1. maa (maa_1)
   acetyl-CoA + maltose <=> coenzyme A + acetyl-maltose  (cytoplasm)

2. xylH (xylH_1)
   2-oxo-4-hexenediote <=> 2-oxo-3-hexenodiote  (cytoplasm)

3. sodA (sodA_1)
   2 H(+) + 2 superoxide => H2O2 + O2  (cytoplasm)

4. ceo (ceo_1)
   pyruvate + L-ornithine + NADPH => H2O + NADP(+) + N5-(L-1-carboxyethyl)-L-ornithine  (cytoplasm)

5. ceo (ceo_2)
   pyruvate + L-lysine + NADPH => N6-(L-1-carboxyethyl)-L-lysine + H2O + NADP(+)  (cytoplasm)

6. thgA (thgA_1)
   acetyl-CoA + beta-D-methylgalactoside => coenzyme A + 6-O-acetyl-beta-D-methylgalactoside  (cytoplasm)

7. thgA (thgA_2)
   acetyl-CoA + beta-D-phenylgalactoside => coenzyme A + 6-O-acetyl-beta-D-phenylgalactoside  (cytoplasm)

8. thgA (thgA_3)
   acetyl-CoA + beta-D-thiobutylgalactoside => coenzyme A + 6-O-acetyl-beta-D-thiobutylgalactoside  (cytoplasm)

9. thgA (thgA_4)
   beta-D-thiomethylgalactoside + acetyl-CoA => coenzyme A + 6-O-acetyl-beta-D-thiomethylgalactoside  (cytoplasm)

10. bglH (bglH_1)
   H2O + cellobiose => 2 beta-D-glucose  (cytoplasm)

11. bglH (bglH_2)
   p-Nitrophenyl-beta-D-glucopyranoside + H2O => p-nitrophenol + beta-D-glucose  (cytoplasm)

12. pcaC (pcaC_1)
   4-carboxymuconolactone => CO2 + 5-oxo-4,5-dihydrofuran-2-acetate  (cytoplasm)

13. yseE (yseE_1)
   O2 + 2 2-nitropropane => 2 acetone + 2 nitrite  (cytoplasm)

14. yseE (yseE_2)
   O2 + 2 2-nitro-1-butanol => 2 nitrite + 2 1-hydroxy-butane-2-one  (cytoplasm)

15. yseE (yseE_3)
   3-nitro-2-butanol + O2 => 2 nitrite + 2 3-hydroxy-butane-2-one  (cytoplasm)